L-tyrosine = phenol + 2-aminoprop-2-enoate
Rhea reaction RHEA:42980

Left side:
- L-tyrosine [L-tyrosine zwitterion]: CHEBI:58315; formula C9H11NO3, charge 0; SMILES [NH3+][C@@H](Cc1ccc(O)cc1)C(=O)[O-]
Right side:
- phenol: CHEBI:15882; formula C6H6O, charge 0; SMILES Oc1ccccc1
- 2-aminoprop-2-enoate [2-ammonioprop-2-enoate]: CHEBI:76565; formula C3H5NO2, charge 0; SMILES C=C([NH3+])C(=O)[O-]
Reaction SMILES (left to right): [NH3+][C@@H](CC1=CC=C(O)C=C1)C(=O)[O-]>>OC1=CC=CC=C1.C=C([NH3+])C(=O)[O-]
Status: approved, chemically balanced.
Cross-references: MetaCyc RXN-15579
Comment: RHEA:42980 part of RHEA:21704

Literature: PMID:4908869, PMID:4908868
